Organism: Homo sapiens
Category: Metabolite Pathway / Drug Action

Summary:
Aceprometazine is a is a drug with neuroleptic and anti-histamine properties. Although not widely prescribed, it is used in combination with meprobamate for the treatment of sleep disorders in France under the trade name Mepronizine. Aceprometazine, acting as an H1-receptor antagonist can induce sedation by being able to cross the blood-brain-barrier and binding to H1-receptors in the central nervous system. H1-antihistamines interfere with the agonist action of histamine at the H1 receptor and are administered to attenuate inflammatory process in order to treat conditions such as allergic rhinitis, allergic conjunctivitis, and urticaria. H1-antihistamines act on H1 receptors in T-cells to inhibit the immune response, in blood vessels to constrict dilated blood vessels, and in smooth muscles of lungs and intestines to relax those muscles. Allergies causes blood vessel dilation which causes swelling (edema) and fluid leakage.

Proteins:
Nuclear factor NF-kappa-B p105 subunit (NFKB1, P19838); Inositol 1,4,5-trisphosphate receptor type 1 (ITPR1, Q14643); Protein kinase C alpha type (PRKCA, P17252); Voltage-dependent P/Q-type calcium channel subunit alpha-1A (CACNA1A, O00555); Voltage-dependent L-type calcium channel subunit beta-1 (CACNB1, Q02641); Voltage-dependent calcium channel subunit alpha-2/delta-2 (CACNA2D2, Q9NY47); Histamine H1 receptor (HRH1, P35367); Phospholipase

Genes in the diagram:
PRKCB, GNAQ, PLCB1

Compounds and other labels in the diagram:
Aceprometazine; Antigen; Calcium; diacylglycerol; Histamine; Inhibition; Inositol 1,4,5-trisphosphate; Phosphatidylinositol 4,5-bisphosphate; Protein

References:
PMID 22035879, PMID 7913608, PMID 2174351, PMID 29126136, PMID 11118617, PMID 10760467, PMID 9628581, PMID 7945203, PMID 7852357, PMID 7500840, PMID 11176968, PMID 10049321, PMID 8898206, PMID 1385409, PMID 1309651, PMID 7916667, PMID 9880589, PMID 10766861, PMID 10762351, PMID 3755548

Pathway: Aceprometazine H1-Antihistamine Immune Response Action Pathway (SMP0175160, PW176847)